MNXR158156: Transport of Hexadecanedioyl Coa

Reaction: hexadecanedioyl-CoA [side 1] = hexadecanedioyl-CoA [side 2]
Mass and charge balanced. Transport between compartments.
Compounds:
- hexadecanedioyl-CoA (MNXM1101299; chebi:77085), C37H59N7O19P3S, charge -5, SMILES CC(C)(COP(=O)([O-])OP(=O)([O-])OC[C@H]1O[C@@H](N2C=NC3=C2N=CN=C3N)[C@H](O)[C@@H]1OP(=O)([O-])[O-])[C@@H](O)C(=O)NCCC(=O)NCCSC(=O)CCCCCCCCCCCCCCC(=O)[O-]

The same reaction in each source database:
- BiGG HEXDICOAACBP (Transport of Hexadecanedioyl Coa): Hexadecanedioyl Coenzyme A [cytosol] = Hexadecanedioyl Coenzyme A [endoplasmic reticulum]
- BiGG HEXDICOAACBPx (Transport of Hexadecanedioyl Coa): Hexadecanedioyl Coenzyme A [peroxisome] = Hexadecanedioyl Coenzyme A [endoplasmic reticulum]
- VMH HEXDICOAACBP: hexadecanedioylcoa [endoplasmic reticulum] => hexadecanedioylcoa [cytosol]
- VMH HEXDICOAACBPx: hexadecanedioylcoa [endoplasmic reticulum] => hexadecanedioylcoa [peroxisome]
